Organism: Cupriavidus taiwanensis (strain DSM 17343 / BCRC 17206 / CCUG 44338 / CIP 107171 / LMG 19424 / R1) (Ralstonia taiwanensis (strain LMG 19424))

Sub-pathway: menaquinol from 1,4-dihydroxy-2-naphthoate
Step 2 of 2: Ubiquinone/menaquinone biosynthesis C-methyltransferase UbiE, gene ubiE (RALTA_A0387), UniProt B2AH07, EC 2.1.1.163, 2.1.1.201
  a 2-demethylmenaquinol + S-adenosyl-L-methionine = a menaquinol + S-adenosyl-L-homocysteine + H(+) [RHEA:42640]
  a 2-methoxy-6-(all-trans-polyprenyl)benzene-1,4-diol + S-adenosyl-L-methionine = a 5-methoxy-2-methyl-3-(all-trans-polyprenyl)benzene-1,4-diol + S-adenosyl-L-homocysteine + H(+) [RHEA:28286]
  Evidence for the pathway: by sequence model

Pathway: menaquinone biosynthesis (quinol/quinone metabolism) in Cupriavidus taiwanensis (strain DSM 17343 / BCRC 17206 / CCUG 44338 / CIP 107171 / LMG 19424 / R1) (Ralstonia taiwanensis (strain LMG 19424)).
